S-adenosyl-L-methionine:(RS)-norcoclaurine 6-O-methyltransferase
KEGG reaction R04715

## Equation
S-Adenosyl-L-methionine + Tetrahydropapaveroline <=> S-Adenosyl-L-homocysteine + 6-O-Methylnorlaudanosoline + H+

## Compounds
  S-Adenosyl-L-methionine (C00019, C15H22N6O5S)
  S-Adenosyl-L-homocysteine (C00021, C14H20N6O5S)
  H+ (C00080, H)
  6-O-Methylnorlaudanosoline (C05203, C17H19NO4)
  Tetrahydropapaveroline (C06350, C16H17NO4)

## Substrate-product pairs
  S-Adenosyl-L-methionine / S-Adenosyl-L-homocysteine (RC00003)
  6-O-Methylnorlaudanosoline / Tetrahydropapaveroline (RC00392)

## Enzymes
  (RS)-norcoclaurine 6-O-methyltransferase (EC 2.1.1.128)
